Reactions recorded in ECMDB (Escherichia coli K-12 MG1655)

Isopentenyl pyrophosphate <=> Dimethylallylpyrophosphate (R01123; PMID 22102590, 21988831)
protein disulfide isomerase II (oxidized) + 2 Glutathione => protein disulfide isomerase II (reduced) + Glutathione disulfide (PMID 21988831)
Arbutin 6-phosphate + Water => Glucose 6-phosphate + Hydroquinone (PMID 21988831)
2-Octaprenyl-6-methoxyphenol + 0.5Oxygen => 2-Octaprenyl-6-methoxy-1,4-benzoquinol (PMID 21988831)
N5-Formyl-H4F + Hydrogen ion => Water + 5,10-Methenyltetrahydrofolate (R02300; PMID 21988831)
3-Phosphoglycerate + NAD => Phosphohydroxypyruvic acid + Hydrogen ion + NADH (PMID 21988831)
Hydrogen ion + (S)-Methylmalonyl-CoA <=> Carbon dioxide + Propionyl-CoA (R00923; PMID 22102590, 21988831)
Propionyl-CoA + Succinic acid => Propionic acid + Succinyl-CoA (PMID 22102590, 21988831)
Sedoheptulose 1,7-bisphosphate <=> Dihydroxyacetone phosphate + D-Erythrose 4-phosphate (R01829; PMID 21988831)
3-Phosphoglycerate + Adenosine triphosphate <=> Glyceric acid 1,3-biphosphate + ADP (PMID 21988831)
Agmatine + Water <=> Putrescine + Urea + Ethylenediamine (R01157; PMID 22102590, 21988831)
L-Arginine + Hydrogen ion <=> Agmatine + Carbon dioxide (R00566; PMID 22102590, 21988831)
Adenosine triphosphate + Water + L-Methionine <=> S-Adenosylmethionine + Phosphate + Pyrophosphate (R00177; PMID 21988831)
Adenosine triphosphate + gamma-Glutamylcysteine + Glycine <=> ADP + Glutathione + Hydrogen ion + Phosphate (R00497; PMID 21988831)
Water + Inosine triphosphate => Hydrogen ion + Inosinic acid + Pyrophosphate (R00720; PMID 21988831)
Water + Xanthosine 5-triphosphate => Hydrogen ion + Pyrophosphate + Xanthylic acid (R02720; PMID 21988831)
2'-Deoxyinosine triphosphate + Water => DIMP + Hydrogen ion + Pyrophosphate (R03531; PMID 21988831)
Adenosine triphosphate + Glutathione + Spermidine <=> ADP + Glutathionylspermidine + Hydrogen ion + Phosphate (R01917; PMID 21988831)
Glutathionylspermidine + Water <=> Glutathione + Spermidine (R01918; PMID 22102590, 21988831)
1-Dodecanoyl-sn-glycerol 3-phosphate + Dodecanoyl-ACP (n-C12:0ACP) => acyl carrier protein + PA(16:0/16:0) (PMID 21988831)
1-Hexadec-9-enoyl-sn-glycerol 3-phosphate + cis-hexadec-9-enoyl-[acyl-carrier protein] (n-C16:1) => acyl carrier protein + PA(16:0/16:0) (PMID 21988831)
1-hexadecanoyl-sn-glycerol 3-phosphate + Palmitoyl-ACP (n-C16:0ACP) => acyl carrier protein + PA(16:0/16:0) (PMID 21988831)
1-Octadec-11-enoyl-sn-glycerol 3-phosphate + cis-octadec-11-enoyl-[acyl-carrier protein] (n-C18:1) => acyl carrier protein + PA(16:0/16:0) (PMID 21988831)
1-Octadecanoyl-sn-glycerol 3-phosphate + Octadecanoyl-ACP (n-C18:0ACP) => acyl carrier protein + PA(16:0/16:0) (PMID 21988831)
1-Tetradec-7-enoyl-sn-glycerol 3-phosphate + cis-tetradec-7-enoyl-[acyl-carrier protein] (n-C14:1) => acyl carrier protein + PA(16:0/16:0) (PMID 21988831)
1-Tetradecanoyl-sn-glycerol 3-phosphate + Myristoyl-ACP (n-C14:0ACP) => acyl carrier protein + PA(16:0/16:0) (PMID 21988831)
2-Demethylmenaquinone 8 + Hydrogen ion + NADPH => 2-Demethylmenaquinol 8 + NADP (PMID 21988831)
Hydrogen ion + NADPH + Ubiquinone-8 => NADP + Ubiquinol-8 (PMID 21988831)
Hydrogen ion + Menaquinone 8 + NADPH => Menaquinol 8 + NADP (PMID 21988831)
Menaquinol 8 + 2 Oxygen => 2 Hydrogen ion + Menaquinone 8 + 2 Superoxide anion (PMID 21988831)
2 Oxygen + Ubiquinol-8 => 2 Hydrogen ion + 2 Superoxide anion + Ubiquinone-8 (PMID 21988831)
D-Ribulose 5-phosphate <=> 3,4-Dihydroxy-2-butanone-4-P + Formic acid + Hydrogen ion (R07281; PMID 21988831)
Adenosine triphosphate + D-Glycero-D-manno-heptose 1-phosphate + Hydrogen ion => ADP-D-Glycero-D-manno-heptose + Pyrophosphate (R05644; PMID 21988831)
Adenosine triphosphate + D-Glycero-D-manno-heptose 7-phosphate => ADP + D-Glycero-D-manno-heptose 1,7-bisphosphate + Hydrogen ion (PMID 21988831)
7,8-Dihydroneopterin <=> 6-Hydroxymethyl dihydropterin + Glycolaldehyde (R03504; PMID 21988831)
Glycerol 3-phosphate + Hexadecanoyl-phosphate (n-C16:0) => 1-hexadecanoyl-sn-glycerol 3-phosphate + Hydrogen ion + Phosphate (PMID 21988831)
Glycerol 3-phosphate + Hexadecanoyl-phosphate (n-C16:1) => 1-Hexadec-9-enoyl-sn-glycerol 3-phosphate + Hydrogen ion + Phosphate (PMID 21988831)
Glycerol 3-phosphate + Octadecanoyl-phosphate (n-C18:0) => 1-Octadecanoyl-sn-glycerol 3-phosphate + Hydrogen ion + Phosphate (PMID 21988831)
Glycerol 3-phosphate + Octadecanoyl-phosphate (n-C18:1) => 1-Octadec-11-enoyl-sn-glycerol 3-phosphate + Hydrogen ion + Phosphate (PMID 21988831)
Glycerol 3-phosphate + Tetradecanoyl-phosphate (n-C14:0) => 1-Tetradecanoyl-sn-glycerol 3-phosphate + Hydrogen ion + Phosphate (PMID 21988831)
Glycerol 3-phosphate + Tetradecanoyl-phosphate (n-C14:1) => 1-Tetradec-7-enoyl-sn-glycerol 3-phosphate + Hydrogen ion + Phosphate (PMID 21988831)
Dodecanoly-phosphate (n-C12:0) + Glycerol 3-phosphate => 1-Dodecanoyl-sn-glycerol 3-phosphate + Hydrogen ion + Phosphate (PMID 21988831)
alpha-Ketoglutarate + Putrescine => 4-Aminobutyraldehyde + L-Glutamate (R01155; PMID 21988831)
D-Altronate <=> 2-Keto-3-deoxy-D-gluconic acid + Water (R01540; PMID 22102590, 21988831)
D-Glucuronic acid <=> D-Fructuronate (R01482; PMID 22102590, 21988831)
ADP + Propanoyl phosphate <=> Adenosine triphosphate + Propionic acid (R01353; PMID 22102590, 21988831)
Adenosine triphosphate + Glyceric acid => 2-Phospho-D-glyceric acid + ADP + Hydrogen ion (PMID 22102590, 21988831)
5-Dehydro-4-deoxy-D-glucarate => Tartronate semialdehyde + Pyruvic acid (R02754; PMID 22102590, 21988831)
Galactaric acid => 5-Dehydro-4-deoxy-D-glucarate + Water (PMID 22102590, 21988831)
L-Aspartic acid + Adenosine triphosphate + Citrulline <=> Adenosine monophosphate + Argininosuccinic acid + Hydrogen ion + Pyrophosphate (R01954; PMID 21988831)
N-Acetyl-glucosamine 1-phosphate <=> Glucosamine 6-phosphate (PMID 21988831)
p-Aminobenzoic acid + 6-Hydroxymethyl-dihydropterin pyrophosphate => 7,8-Dihydropteroic acid + Pyrophosphate (PMID 21988831)
Farnesyl pyrophosphate + 5 Isopentenyl pyrophosphate <=> Octaprenyl diphosphate + 5 Pyrophosphate (R09248; PMID 22102590, 21988831)
Phosphoenolpyruvic acid + Uridine diphosphate-N-acetylglucosamine <=> Phosphate + UDP-N-Acetyl-3-(1-carboxyvinyl)-D-glucosamine (R00660; PMID 21988831)
Water + 3-Deoxy-D-manno-octulosonate 8-phosphate <=> 3-Deoxy-D-manno-octulosonate + Phosphate (R03350; PMID 21988831)
N-Acetylmannosamine + Adenosine triphosphate => N-Acetyl-D-mannosamine 6-phosphate + ADP + Hydrogen ion (R02705; PMID 21988831)
N-Acetyl-D-mannosamine 6-phosphate <=> N-Acetyl-D-Glucosamine 6-Phosphate (R02087; PMID 21988831)
N-Acetylneuraminic acid + N-acetylneuraminate <=> N-Acetylmannosamine + Pyruvic acid (R01811; PMID 21988831)
L-Malic acid + NAD <=> Hydrogen ion + NADH + Oxalacetic acid (R00342; PMID 22102590, 21988831)
N10-Formyl-THF + L-Methionyl-tRNA (Met) => N-Formylmethionyl-tRNA + Hydrogen ion + Tetrahydrofolic acid (PMID 21988831)